Mrps5 (MGI:MGI:1924971)
Organism: Mus musculus
Type: Gene Ontology causal activity model

Other statements:
- Mrps5 (located in mitochondrion (part of brain)) [high throughput direct assay: PMID 14651853]
- Mrps5 (located in mitochondrion (part of heart)) [high throughput direct assay: PMID 14651853]
- Mrps5 (located in mitochondrion (part of liver)) [high throughput direct assay: PMID 14651853]
- Mrps5 (located in mitochondrion (part of metanephros)) [high throughput direct assay: PMID 14651853]
- Mrps5 (located in mitochondrion) [high throughput direct assay: PMID 18614015]